3-oxoacid CoA-transferase
Rhea reaction RHEA:25480

Enzyme classification: EC 2.8.3.5, 3-oxoacid CoA-transferase
Equation: acetoacetate + succinyl-CoA = acetoacetyl-CoA + succinate
Left side:
- acetoacetate: CHEBI:13705; formula C4H5O3, charge -1; SMILES CC(=O)CC(=O)[O-]
- succinyl-CoA [succinyl-CoA(5−)]: CHEBI:57292; formula C25H35N7O19P3S, charge -5; SMILES CC(C)(COP(=O)([O-])OP(=O)([O-])OC[C@H]1O[C@@H](n2cnc3c(N)ncnc32)[C@H](O)[C@@H]1OP(=O)([O-])[O-])[C@@H](O)C(=O)NCCC(=O)NCCSC(=O)CCC(=O)[O-]
Right side:
- acetoacetyl-CoA [acetoacetyl-CoA(4−)]: CHEBI:57286; formula C25H36N7O18P3S, charge -4; SMILES CC(=O)CC(=O)SCCNC(=O)CCNC(=O)[C@H](O)C(C)(C)COP(=O)([O-])OP(=O)([O-])OC[C@H]1O[C@@H](n2cnc3c(N)ncnc32)[C@H](O)[C@@H]1OP(=O)([O-])[O-]
- succinate [succinate(2−)]: CHEBI:30031; formula C4H4O4, charge -2; SMILES O=C([O-])CCC(=O)[O-]
Reaction SMILES (left to right): CC(=O)CC(=O)[O-].CC(C)(COP(=O)([O-])OP(=O)([O-])OC[C@H]1O[C@@H](N2C=NC3=C2N=CN=C3N)[C@H](O)[C@@H]1OP(=O)([O-])[O-])[C@@H](O)C(=O)NCCC(=O)NCCSC(=O)CCC(=O)[O-]>>CC(=O)CC(=O)SCCNC(=O)CCNC(=O)[C@H](O)C(C)(C)COP(=O)([O-])OP(=O)([O-])OC[C@H]1O[C@@H](N2C=NC3=C2N=CN=C3N)[C@H](O)[C@@H]1OP(=O)([O-])[O-].O=C([O-])CCC(=O)[O-]
Status: approved, chemically balanced.
Gene Ontology function: GO:0008260 succinyl-CoA:3-oxo-acid CoA-transferase activity
Cross-references: Reactome R-HSA-74177.4; KEGG R00410; MetaCyc RXNI-2
Specific form of: a 3-oxo acid + succinyl-CoA = a 3-oxoacyl-CoA + succinate (RHEA:24564)

Enzymes curated in Swiss-Prot (4 proteins, 4 organisms):
- Homo sapiens (Human): OXCT1, Succinyl-CoA:3-ketoacid coenzyme A transferase 1, mitochondrial (P55809; physiological direction left-to-right; experimental; PMID:10964512)
- Sus scrofa (Pig): OXCT1, Succinyl-CoA:3-ketoacid coenzyme A transferase 1, mitochondrial (Q29551; physiological direction left-to-right; experimental; PMID:11327867, PMID:17718512)
- Mus musculus (Mouse): Oxct1, Succinyl-CoA:3-ketoacid coenzyme A transferase 1, mitochondrial (Q9D0K2; physiological direction left-to-right; by similarity)
- Rattus norvegicus (Rat): Oxct1, Succinyl-CoA:3-ketoacid coenzyme A transferase 1, mitochondrial (B2GV06; physiological direction left-to-right; by similarity)

Literature: PMID:20977214, PMID:9325289, PMID:12463743, PMID:17718512, PMID:6950030, PMID:10985774, PMID:11327867, PMID:6577858, PMID:7915164
